D-Fructose 1-phosphate + H2O <=> D-Fructose + Orthophosphate
KEGG reaction R08548

## Equation
D-Fructose 1-phosphate + H2O <=> D-Fructose + Orthophosphate

## Compounds
* H2O (C00001, H2O)
* Orthophosphate (C00009, H3PO4)
* D-Fructose (C00095, C6H12O6)
* D-Fructose 1-phosphate (C01094, C6H13O9P)

## Substrate-product pairs
* D-Fructose / D-Fructose 1-phosphate (RC00017)

## Enzymes
* 2-deoxyglucose-6-phosphatase (EC 3.1.3.68)

## Cross-references
* RHEA: 35606
